Pathway figure: Oncogene addiction: pathways of therapeutic response, resistance, and road maps toward a cure
Paper: Oncogene addiction: pathways of therapeutic response, resistance, and road maps toward a cure. Raymond Pagliarini, et al. EMBO Rep. 2015 Mar;16(3):280-296. PMC4364868, Figure 2
Text mining of the figure suggests these Homo sapiens genes: MAPK12, MAPK9, PIK3CD, MAPK13, MAPK10, PIK3CB, PIK3R4, PIK3CG, PIK3CA, MAPK11, PIK3R5, MAPK1, MAPK8, PIK3R6, MAPK3, MAPK14, PIK3R3

Caption: (A) Many oncogenes actively suppress growth factor receptor (GF-R)-dependent signaling in addition to activating oncogenic pathway signaling. (B) Oncogenic shock may predominate when GF-R survival signaling is slow to reinstate after oncogene inhibition (tortoise), creating a window where cells have no prosurvival signals. (C) Bypass resistance may predominate when GF-R responsiveness is quickly reactivated upon oncogene inhibition (hare).
